Possible Homo sapiens genes, matched automatically to the figure's text: ACSL6, RBFOX2, LPL, ACSL3, ALDOA, SLC27A1, ACSL1, GLI3, ACSL5, ALDOC, ALDOB, ACSL4

Caption: The putative involvement of GsCYP630B18 is indicated by grey arrows. Triglycerides from the host plant in the lipoprotein are broken down to free fatty acids (FFA) and glycerol by the action of the lipoprotein lipase (LpL) []. Glycerol is further phosphorylated by glycerol kinase (GK) [, ] and enters glycolysis. On the cytosolic site, FFAs are activated and coupled to coenzyme A (CoA) by the catalysis of long-chain fatty acyl-CoA synthetases (ACSLs) [] or by different fatty acid transporter proteins (FATPs) []. The transfer through the plasma membrane occurs by a protein-mediated mechanism. In the cell, FFAs can act at different sub-cellular localizations and have functions in energy generation and storage, membrane synthesis, protein modification, and activation of nuclear transcription factors []. Oxidation of FFA in fungi occurs mainly through β-oxidation in the mitochondrial matrix or peroxisomes, or through the ω-oxidation pathway in the endoplasmic reticulum. Several acyl-CoA ligases (ACLs) [], involved in fatty acid metabolism, then attach CoA to the ends of fatty acids to form fatty-acyl-CoA. Fatty-acyl-CoA can pass through the outer mitochondrial membrane, but requires carnitine acetyl transferase (CT) [] to cross the inner membrane. The multifunctional β-oxidation enzyme FOX2[, ] was induced in Gs mycelia grown on fatty acids, indicating possible peroxisomal oxidation. In ω-oxidation, the hydroxylase reaction is catalyzed by CYP630 (red bubble) and its redox partner CPR 2. Dicarboxylic acids are then subject to further β-oxidation. Gene IDs and respective changes in transcript abundance in Gs grown on fatty acids are given in [, ].
Paper: Oleic Acid Metabolism via a Conserved Cytochrome P450 System-Mediated ω-Hydroxylation in the Bark Beetle-Associated Fungus Grosmannia clavigera . Metka Novak, et al. PLoS One. 2015;10(3):e0120119. PMC4368105, F5
Pathway figure: Oleic Acid Metabolism via a Conserved Cytochrome P450 System-Mediated omega-Hydroxylation in the Bark Beetle-Associated Fungus Grosmannia clavigera
